Complex: Translation elongation factor 1, EEF1A2 variant complex
Organism: Homo sapiens
Complex Portal accession: CPX-26573
Also called: EEF1A2 complex; Eukaryotic elongation factor 1 complex; Elongation Factor eEF1A2 complex; Elongation Factor eEF1A complex
Assembly: Homodimer

Complex catalyzes the GTP-dependent binding of aminoacyl-tRNA (aa-tRNA) to the ribosomes's A-site during the elongation phase of protein biosynthesis. EEF1A2 belongs to the eEF1A family and is highly homologous to EEF1A1 (P68104). Upon elongation initiation, GTP-bound eEF1A2 forms a ternary complex with aa-tRNA of any amino acid specificity. eEF1A2-GTP-aa-tRNA subsequently delivers aa-tRNA to the ribosomal pre-A site. aa-tRNA anticodon base-pairing to the mRNA codon in the A-site, promotes GTP hydrolysis, allowing aa-tRNA to be accommodated in the A-site. Eventually, the GDP-bound eEF1A2 leaves the ribosome. Ribosome-catalyzed peptide bond formation extends the protein chain, transferring it from the P-site peptidyl tRNA to the A-site aa-tRNA, extending it by one amino acid. With the exception of the hippocampus, the expression of EEF1A2 and EEF1A1 is thought to be mutually exclusive. EEF1A2 is generally restricted to muscle and brain tissue, whilst EEF1A1 is expressed in all other cell types. The tissue-specific suppression of EEF1A2 is thought to be mediated by miRNA, with loss of miRNA control an explanation for the increase in EEF1A2 expression in cancerous tissue.

Properties: One molecule of the eEF1B complex (CPX-26568) successfully binds six molecules of this complex to facilitate the exchange of eEF1A-bound GDP for another GTP molecule.

Gene Ontology: eukaryotic translation elongation factor 1 complex (GO:0005853); translation elongation factor activity (GO:0003746); translational elongation (GO:0006414)

Components:
alpha-aminoacyl-tRNA (CHEBI:2651)
EEF1A2 (Elongation factor 1-alpha 2, UniProt Q05639), 2 copies

Disease: Cancer [MONDO:0004992}: A tumor composed of atypical neoplastic, often pleomorphic cells that invade other tissues. Malignant neoplasms often metastasize to distant anatomic sites and may recur after excision. The most common malignant neoplasms are carcinomas (adenocarcinomas or squamous cell carcinomas), Hodgkin and non-Hodgkin lymphomas, leukemias, melanomas, and sarcomas.
Rhea reactions: RHEA:19669
Evidence: biological system reconstruction evidence based on orthology evidence used in manual assertion (ECO:0005544)
References: PMID 36123449, PMID 36638793, PMID 36264623, PMID 37082266